EC 2.7.4.6: nucleoside-diphosphate kinase (part 2 of 2)

Other names: NDK; nucleoside 5'-diphosphate phosphotransferase; nucleoside diphosphokinase
Class: Transferases (EC 2.-.-.-) > Transferring phosphorus-containing groups (EC 2.7.-.-) > Phosphotransferases with a phosphate group as acceptor (EC 2.7.4.-)
Reaction catalysed:
- a ribonucleoside 5'-diphosphate + ATP = a ribonucleoside 5'-triphosphate + ADP
- a 2'-deoxyribonucleoside 5'-diphosphate + ATP = a 2'-deoxyribonucleoside 5'-triphosphate + ADP
Rhea reactions: a ribonucleoside 5'-diphosphate + ATP = a ribonucleoside 5'-triphosphate + ADP (RHEA:18113); UDP + ATP = UTP + ADP (RHEA:25098); CDP + ATP = CTP + ADP (RHEA:25237); dADP + ATP = dATP + ADP (RHEA:27674); dCDP + ATP = dCTP + ADP (RHEA:27678); dTDP + ATP = dTTP + ADP (RHEA:27682); GDP + ATP = GTP + ADP (RHEA:27686); dGDP + ATP = dGTP + ADP (RHEA:27690); dUDP + ATP = dUTP + ADP (RHEA:28582); IDP + ATP = ITP + ADP (RHEA:30347); dIDP + ATP = dITP + ADP (RHEA:30939); a 2'-deoxyribonucleoside 5'-diphosphate + ATP = a 2'-deoxyribonucleoside 5'-triphosphate + ADP (RHEA:44640)
Comments:
- Many nucleoside diphosphates can act as acceptors.
- Many ribo- and deoxyribonucleoside triphosphates can act as donors.
Cofactors recorded on its proteins: Mg(2+) (757)
Pathways recorded on its proteins:
- Purine metabolism (21)
- Purine metabolism; purine nucleotide biosynthesis (1)

- Methanocaldococcus jannaschii (strain ATCC 43067 / DSM 2661 / JAL-1 / JCM 10045 / NBRC 100440) (Methanococcus jannaschii): ndk (Q58661)
- Methanocella arvoryzae (strain DSM 22066 / NBRC 105507 / MRE50): ndk (Q0W8X1)
- Methanococcoides burtonii (strain DSM 6242 / NBRC 107633 / OCM 468 / ACE-M): ndk (Q12Z94)
- Methanococcus maripaludis (strain DSM 14266 / JCM 13030 / NBRC 101832 / S2 / LL): ndk (Q6M0I7)
- Methanocorpusculum labreanum (strain ATCC 43576 / DSM 4855 / Z): ndk (A2STK8)
- Methanoculleus marisnigri (strain ATCC 35101 / DSM 1498 / JR1): ndk (A3CTF1)
- Methanopyrus kandleri (strain AV19 / DSM 6324 / JCM 9639 / NBRC 100938): ndk (Q8TV10)
- Methanoregula boonei (strain DSM 21154 / JCM 14090 / 6A8): ndk (A7I644)
- Methanosarcina acetivorans (strain ATCC 35395 / DSM 2834 / JCM 12185 / C2A): ndk (Q8TQL6)
- Methanosarcina barkeri (strain Fusaro / DSM 804): ndk (Q466D4)
- Methanosarcina mazei (strain ATCC BAA-159 / DSM 3647 / Goe1 / Go1 / JCM 11833 / OCM 88) (Methanosarcina frisia): ndk (Q8PU77)
- Methanosphaera stadtmanae (strain ATCC 43021 / DSM 3091 / JCM 11832 / MCB-3): ndk (Q2NGM5)
- Methanosphaerula palustris (strain ATCC BAA-1556 / DSM 19958 / E1-9c): ndk (B8GKL6)
- Methanospirillum hungatei JF-1 (strain ATCC 27890 / DSM 864 / NBRC 100397 / JF-1): ndk (Q2FRE6)
- Methanothermobacter thermautotrophicus (strain ATCC 29096 / DSM 1053 / JCM 10044 / NBRC 100330 / Delta H) (Methanobacterium thermoautotrophicum): ndk (O26358)
- Methylibium petroleiphilum (strain ATCC BAA-1232 / LMG 22953 / PM1): ndk (A2SHB9)
- Methylobacillus flagellatus (strain ATCC 51484 / DSM 6875 / VKM B-1610 / KT): ndk (Q1H0U5)
- Methylobacterium nodulans (strain LMG 21967 / CNCM I-2342 / ORS 2060): ndk (B8IH88)
- Methylobacterium radiotolerans (strain ATCC 27329 / DSM 1819 / JCM 2831 / NBRC 15690 / NCIMB 10815 / 0-1): ndk (B1LUB9)
- Methylobacterium sp. (strain 4-46): ndk (B0UIS8)
- Methylocella silvestris (strain DSM 15510 / CIP 108128 / LMG 27833 / NCIMB 13906 / BL2): ndk (B8EJZ0)
- Methylococcus capsulatus (strain ATCC 33009 / NCIMB 11132 / Bath): ndk (Q603C1)
- Methylorubrum extorquens (strain CM4 / NCIMB 13688) (Methylobacterium extorquens): ndk (B7KYC5)
- Methylorubrum extorquens (strain PA1) (Methylobacterium extorquens): ndk (A9W4A4)
- Methylorubrum populi (strain ATCC BAA-705 / NCIMB 13946 / BJ001) (Methylobacterium populi): ndk (B1ZKE5)
- Microcystis aeruginosa (strain NIES-843 / IAM M-2473): ndk (B0JHT4)
- Moorella thermoacetica (strain ATCC 39073 / JCM 9320): ndk (Q2RM94)
- Mus musculus (Mouse): Cmpk2 (Q3U5Q7), Ak1 (Q9R0Y5), Ak4 (Q9WUR9), Ak5 (Q920P5), Ak7 (Q9D2H2), Ak8 (Q32M07), Ak9 (G3UYQ4), Cmpk1 (Q9DBP5), Nme6 (O88425), Nme1 (P15532), Nme2 (Q01768), Nme3 (Q9WV85), Nme4 (Q9WV84)
- Mycobacterium avium (strain 104): ndk (A0QDG6)
- Mycobacterium bovis (strain ATCC BAA-935 / AF2122/97): ndk (P84283)
- Mycobacterium bovis (strain BCG / Pasteur 1173P2): ndk (A1KLE1)
- Mycobacterium bovis (strain BCG / Tokyo 172 / ATCC 35737 / TMC 1019): ndk (C1AER2)
- Mycobacterium leprae (strain Br4923): ndk (B8ZRN7)
- Mycobacterium leprae (strain TN): ndk (Q9CBZ0)
- Mycobacterium marinum (strain ATCC BAA-535 / M): ndk (B2HMG5)
- Mycobacterium sp. (strain MCS): ndk (Q1B625)
- Mycobacterium tuberculosis (strain ATCC 25177 / H37Ra): ndk (A5U5E1)
- Mycobacterium tuberculosis (strain ATCC 25618 / H37Rv): ndkA (P9WJH7)
- Mycobacterium tuberculosis (strain CDC 1551 / Oshkosh): ndkA (P9WJH6)
- Mycobacterium ulcerans (strain Agy99): ndk (A0PU19)
- Mycobacteroides abscessus (strain ATCC 19977 / DSM 44196 / CCUG 20993 / CIP 104536 / JCM 13569 / NCTC 13031 / TMC 1543 / L948) (Mycobacterium abscessus): ndk (B1MMX9)
- Mycolicibacterium gilvum (strain PYR-GCK) (Mycobacterium gilvum (strain PYR-GCK)): ndk (A4T2J0)
- Mycolicibacterium paratuberculosis (strain ATCC BAA-968 / K-10) (Mycobacterium paratuberculosis): ndk (Q73XP1)
- Mycolicibacterium smegmatis (strain ATCC 700084 / mc(2)155) (Mycobacterium smegmatis): ndk (O85501)
- Mycolicibacterium vanbaalenii (strain DSM 7251 / JCM 13017 / BCRC 16820 / KCTC 9966 / NRRL B-24157 / PYR-1) (Mycobacterium vanbaalenii): ndk (A1TC25)
- Myxococcus xanthus: ndk (P15266)
- Myxococcus xanthus (strain DK1622): ndk (Q1D6I7)
- Natronomonas pharaonis (strain ATCC 35678 / DSM 2160 / CIP 103997 / JCM 8858 / NBRC 14720 / NCIMB 2260 / Gabara) (Halobacterium pharaonis): ndk (Q3IPM6)
- Neisseria gonorrhoeae (strain NCCP11945): ndk (B4RMG0)
- Neisseria meningitidis serogroup A / serotype 4A (strain DSM 15465 / Z2491): ndk (P65532)
- Neisseria meningitidis serogroup B (strain ATCC BAA-335 / MC58): ndk (P65533)
- Neisseria meningitidis serogroup C / serotype 2a (strain ATCC 700532 / DSM 15464 / FAM18): ndk (A1KUD5)
- Neurospora crassa (strain ATCC 24698 / 74-OR23-1A / CBS 708.71 / DSM 1257 / FGSC 987): ndk-1 (Q9UUY8)
- Nicotiana tabacum (Common tobacco): Q56E62, NDPK2 (Q852S5)
- Nitratidesulfovibrio vulgaris (strain ATCC 29579 / DSM 644 / CCUG 34227 / NCIMB 8303 / VKM B-1760 / Hildenborough) (Desulfovibrio vulgaris): ndk (Q729L7)
- Nitratidesulfovibrio vulgaris (strain DP4) (Desulfovibrio vulgaris): ndk (A1VBY0)
- Nitratidesulfovibrio vulgaris (strain DSM 19637 / Miyazaki F) (Desulfovibrio vulgaris): ndk (B8DNF4)
- Nitratiruptor sp. (strain SB155-2): ndk (A6Q200)
- Nitrobacter hamburgensis (strain DSM 10229 / NCIMB 13809 / X14): ndk (Q1QLH8)
- Nitrobacter winogradskyi (strain ATCC 25391 / DSM 10237 / CIP 104748 / NCIMB 11846 / Nb-255): ndk (Q3SS79)
- Nitrosococcus oceani (strain ATCC 19707 / BCRC 17464 / JCM 30415 / NCIMB 11848 / C-107): ndk (Q3JCN5)
- Nitrosomonas europaea (strain ATCC 19718 / CIP 103999 / KCTC 2705 / NBRC 14298): ndk (Q82XV5)
- Nitrosomonas eutropha (strain DSM 101675 / C91 / Nm57): ndk (Q0AE38)
- Nitrosospira multiformis (strain ATCC 25196 / NCIMB 11849 / C 71): ndk (Q2Y6F2)
- Nocardia farcinica (strain IFM 10152): ndk (Q5Z045)
- Nocardioides sp. (strain ATCC BAA-499 / JS614): ndk (A1SMD1)
- Nostoc punctiforme (strain ATCC 29133 / PCC 73102): ndk (B2IX22)
- Nostoc sp. (strain PCC 7120 / SAG 25.82 / UTEX 2576): ndk (Q8YRP2)
- Novosphingobium aromaticivorans (strain ATCC 700278 / DSM 12444 / CCUG 56034 / CIP 105152 / NBRC 16084 / F199): ndk (Q2G9Y4)
- Oceanobacillus iheyensis (strain DSM 14371 / CIP 107618 / JCM 11309 / KCTC 3954 / HTE831): ndk (Q8EQB4)
- Oleidesulfovibrio alaskensis (strain ATCC BAA-1058 / DSM 17464 / G20) (Desulfovibrio alaskensis): ndk (Q312A8)
- Orientia tsutsugamushi (strain Boryong) (Rickettsia tsutsugamushi): ndk (A5CF69)
- Orientia tsutsugamushi (strain Ikeda) (Rickettsia tsutsugamushi): ndk (B3CVG2)
- Oryctolagus cuniculus (Rabbit): AK1 (P00569)
- Oryza sativa subsp. indica (Rice): NDKR (A6N0M9)
- Oryza sativa subsp. japonica (Rice): NDKR (Q07661)
- Parabacteroides distasonis (strain ATCC 8503 / DSM 20701 / CIP 104284 / JCM 5825 / NCTC 11152): ndk (A6LCB6)
- Paraburkholderia phymatum (strain DSM 17167 / CIP 108236 / LMG 21445 / STM815) (Burkholderia phymatum): ndk (B2JIV4)
- Paraburkholderia phytofirmans (strain DSM 17436 / LMG 22146 / PsJN) (Burkholderia phytofirmans): ndk (B2SXT3)
- Paraburkholderia xenovorans (strain LB400): ndk (Q13X25)
- Paracidovorax citrulli (strain AAC00-1) (Acidovorax citrulli): ndk (A1TM23)
- Paracoccus denitrificans (strain Pd 1222): ndk (A1B2U9)
- Parafrankia sp. (strain EAN1pec): ndk (A8L1W8)
- Parasynechococcus marenigrum (strain WH8102): ndk (Q7U3S1)
- Parvibaculum lavamentivorans (strain DS-1 / DSM 13023 / NCIMB 13966): ndk (A7HYF4)
- Pasteurella multocida (strain Pm70): ndk (Q9CM17)
- Pectobacterium atrosepticum (strain SCRI 1043 / ATCC BAA-672) (Erwinia carotovora subsp. atroseptica): ndk (Q6D272)
- Pectobacterium carotovorum subsp. carotovorum (strain PC1): ndk (C6DBH8)
- Pelobacter propionicus (strain DSM 2379 / NBRC 103807 / OttBd1): ndk (A1AU17)
- Pelodictyon phaeoclathratiforme (strain DSM 5477 / BU-1): ndk (B4SC92)
- Pelotomaculum thermopropionicum (strain DSM 13744 / JCM 10971 / SI): ndk (A5D5U8)
- Persephonella marina (strain DSM 14350 / EX-H1): ndk (C0QS47)
- Phenylobacterium zucineum (strain HLK1): ndk (B4RCP4)
- Photobacterium profundum (strain SS9): ndk (Q6LU53)
- Photorhabdus laumondii subsp. laumondii (strain DSM 15139 / CIP 105565 / TT01) (Photorhabdus luminescens subsp. laumondii): ndk (Q7N710)
- Picosynechococcus sp. (strain ATCC 27264 / PCC 7002 / PR-6) (Agmenellum quadruplicatum): ndk (B1XIE7)
- Picrophilus torridus (strain ATCC 700027 / DSM 9790 / JCM 10055 / NBRC 100828 / KAW 2/3): ndk (Q6KZI4)
- Pisum sativum (Garden pea) (Lathyrus oleraceus): NDPK1 (P47922), NDPK2 (P47923)
- Polaromonas naphthalenivorans (strain CJ2): ndk (A1VNF0)
- Polaromonas sp. (strain JS666 / ATCC BAA-500): ndk (Q12AB4)
- Polynucleobacter asymbioticus (strain DSM 18221 / CIP 109841 / QLW-P1DMWA-1) (Polynucleobacter necessarius subsp. asymbioticus): ndk (A4SYE3)
- Polynucleobacter necessarius subsp. necessarius (strain STIR1): ndk (B1XU72)
- Pongo abelii (Sumatran orangutan) (Pongo pygmaeus abelii): AK4 (Q5R421), NME1 (Q5RC56), NME2 (Q5RFH3)
- Prochlorococcus marinus (strain AS9601): ndk (A2BNH4)
- Prochlorococcus marinus (strain MIT 9211): ndk (A9B9E7)
- Prochlorococcus marinus (strain MIT 9215): ndk (A8G244)
- Prochlorococcus marinus (strain MIT 9301): ndk (A3PA97)
- Prochlorococcus marinus (strain MIT 9303): ndk (A2CDK0)
- Prochlorococcus marinus (strain MIT 9312): ndk (Q31DD7)
- Prochlorococcus marinus (strain MIT 9313): ndk (Q7V425)
- Prochlorococcus marinus (strain MIT 9515): ndk (A2BU01)
- Prochlorococcus marinus (strain NATL1A): ndk (A2BZG4)
- Prochlorococcus marinus (strain NATL2A): ndk (Q46I11)
- Prochlorococcus marinus (strain SARG / CCMP1375 / SS120): ndk (Q7VEG3)
- Prochlorococcus marinus subsp. pastoris (strain CCMP1986 / NIES-2087 / MED4): ndk (Q7V3M8)
- Prosthecochloris aestuarii (strain DSM 271 / SK 413): ndk (B4S573)
- Proteus mirabilis (strain HI4320): ndk (B4EZT7)
- Protochlamydia amoebophila (strain UWE25): ndk1 (Q6MEA9), ndk2 (Q6MEA7)
- Pseudoalteromonas atlantica (strain T6c / ATCC BAA-1087): ndk (Q15R52)
- Pseudoalteromonas translucida (strain TAC 125): ndk (Q3ID15)
- Pseudomonas aeruginosa (strain ATCC 15692 / DSM 22644 / CIP 104116 / JCM 14847 / LMG 12228 / 1C / PRS 101 / PAO1): ndk (Q59636)
- Pseudomonas aeruginosa (strain LESB58): ndk (B7UWI4)
- Pseudomonas aeruginosa (strain UCBPP-PA14): ndk (Q02RW1)
- Pseudomonas entomophila (strain DSM 28517 / CCUG 61470 / CECT 7985 / L48): ndk (Q1IEI5)
- Pseudomonas fluorescens (strain ATCC BAA-477 / NRRL B-23932 / Pf-5): ndk (Q4K6U5)
- Pseudomonas fluorescens (strain Pf0-1): ndk (Q3K7B2)
- Pseudomonas fluorescens (strain SBW25): ndk (C3K1L8)
- Pseudomonas paraeruginosa (strain DSM 24068 / PA7) (Pseudomonas aeruginosa (strain PA7)): ndk (A6V0V6)
- Pseudomonas putida (strain ATCC 47054 / DSM 6125 / CFBP 8728 / NCIMB 11950 / KT2440): ndk (Q88PK1)
- Pseudomonas putida (strain ATCC 700007 / DSM 6899 / JCM 31910 / BCRC 17059 / LMG 24140 / F1): ndk (A5VYT1)
- Pseudomonas putida (strain GB-1): ndk (B0KPI3)
- Pseudomonas putida (strain W619): ndk (B1JDQ6)
- Pseudomonas savastanoi pv. phaseolicola (strain 1448A / Race 6) (Pseudomonas syringae pv. phaseolicola (strain 1448A / Race 6)): ndk (Q48LZ8)
- Pseudomonas syringae pv. syringae (strain B728a): ndk (Q4ZX27)
- Pseudomonas syringae pv. tomato (strain ATCC BAA-871 / DC3000): ndk (Q886Z4)
- Pseudotsuga menziesii (Douglas-fir) (Abies menziesii): P85929, P85930
- Psychrobacter arcticus (strain DSM 17307 / VKM B-2377 / 273-4): ndk (Q4FTX1)
- Psychrobacter cryohalolentis (strain ATCC BAA-1226 / DSM 17306 / VKM B-2378 / K5): ndk (Q1QD23)
- Psychrobacter sp. (strain PRwf-1): ndk (A5WGQ5)
- Psychromonas ingrahamii (strain DSM 17664 / CCUG 51855 / 37): ndk (A1SZU8)
- Pyrobaculum aerophilum (strain ATCC 51768 / DSM 7523 / JCM 9630 / CIP 104966 / NBRC 100827 / IM2): ndk (Q8ZWY4)
- Pyrococcus abyssi (strain GE5 / Orsay): ndk (Q9UZ13)
- Pyrococcus furiosus (strain ATCC 43587 / DSM 3638 / JCM 8422 / Vc1): ndk (Q8U2A8)
- Pyrococcus horikoshii (strain ATCC 700860 / DSM 12428 / JCM 9974 / NBRC 100139 / OT-3): ndk (O58429)
- Ralstonia nicotianae (strain ATCC BAA-1114 / GMI1000) (Ralstonia solanacearum): ndk (Q8Y033)
- Ralstonia pickettii (strain 12J): ndk (B2U9U5)
- Rattus norvegicus (Rat): Ak1 (P39069), Ak4 (Q9WUS0), Ak8 (Q68FP8), Cmpk1 (Q4KM73), Nme6 (O88426), Nme1 (Q05982), Nme2 (P19804)
- Rhizobium etli (strain ATCC 51251 / DSM 11541 / JCM 21823 / NBRC 15573 / CFN 42): ndk (Q2KA61)
- Rhizobium etli (strain CIAT 652): ndk (B3PV77)
- Rhizobium johnstonii (strain DSM 114642 / LMG 32736 / 3841) (Rhizobium leguminosarum bv. viciae): ndk (Q1MIY5)
- Rhizobium leguminosarum bv. trifolii (strain WSM2304): ndk (B5ZWZ6)
- Rhizobium meliloti (strain 1021) (Ensifer meliloti) (Sinorhizobium meliloti): ndk (Q92QX9)
- Rhizobium rhizogenes (strain K84 / ATCC BAA-868) (Agrobacterium radiobacter): ndk (B9JCT4)
- Rhizorhabdus wittichii (strain DSM 6014 / CCUG 31198 / JCM 15750 / NBRC 105917 / EY 4224 / RW1) (Sphingomonas wittichii): ndk (A5V287)
- Rhodococcus erythropolis (strain PR4 / NBRC 100887): ndk (C1A1M0)
- Rhodococcus jostii (strain RHA1): ndk (Q0SH47)
- Rhodococcus opacus (strain B4): ndk (C1AVK4)
- Rhodopirellula baltica (strain DSM 10527 / NCIMB 13988 / SH1): ndk (Q7UJK7)
- Rhodopseudomonas palustris (strain ATCC BAA-98 / CGA009): ndk (Q6N5C3)
- Rhodopseudomonas palustris (strain BisA53): ndk (Q07LG4)
- Rhodopseudomonas palustris (strain BisB18): ndk (Q215R4)
- Rhodopseudomonas palustris (strain BisB5): ndk (Q135Q2)
- Rhodopseudomonas palustris (strain HaA2): ndk (Q2IX70)
- Rhodopseudomonas palustris (strain TIE-1): ndk (B3Q9R4)
- Rhodospirillum centenum (strain ATCC 51521 / SW): ndk (B6IN60)
- Rhodospirillum rubrum (strain ATCC 11170 / ATH 1.1.1 / DSM 467 / LMG 4362 / NCIMB 8255 / S1): ndk (Q2RSC6)
- Rhodovulum sulfidophilum (Rhodobacter sulfidophilus): ndk (P95653)
- Rickettsia africae (strain ESF-5): ndk (C3PM93)
- Rickettsia akari (strain Hartford): ndk (A8GLZ8)
- Rickettsia bellii (strain OSU 85-389): ndk (A8GUR0)
- Rickettsia bellii (strain RML369-C): ndk (Q1RGT0)
- Rickettsia canadensis (strain McKiel): ndk (A8EXC2)
- Rickettsia conorii (strain ATCC VR-613 / Malish 7): ndk (Q92JI4)
- Rickettsia felis (strain ATCC VR-1525 / URRWXCal2) (Rickettsia azadi): ndk (Q4UN87)
- Rickettsia peacockii (strain Rustic): ndk (C4K175)
- Rickettsia prowazekii (strain Madrid E): ndk (Q9ZE91)
- Rickettsia rickettsii (strain Iowa): ndk (B0BW02)
- Rickettsia rickettsii (strain Sheila Smith): ndk (A8GQL6)
- Rickettsia typhi (strain ATCC VR-144 / Wilmington): ndk (Q68XS9)
- Roseiflexus castenholzii (strain DSM 13941 / HLO8): ndk (A7NFF1)
- Roseiflexus sp. (strain RS-1): ndk (A5URD5)
- Roseobacter denitrificans (strain ATCC 33942 / OCh 114) (Erythrobacter sp. (strain OCh 114)) (Roseobacter denitrificans): ndk (Q164H3)
- Rubrobacter xylanophilus (strain DSM 9941 / JCM 11954 / NBRC 16129 / PRD-1): ndk (Q1AVT4)
- Ruegeria pomeroyi (strain ATCC 700808 / DSM 15171 / DSS-3) (Silicibacter pomeroyi): ndk (Q5LQP4)
- Ruegeria sp. (strain TM1040) (Silicibacter sp.): ndk (Q1GI26)
- Saccharolobus islandicus (strain L.S.2.15 / Lassen #1) (Sulfolobus islandicus): ndk (C3MRJ9)
- Saccharolobus islandicus (strain M.14.25 / Kamchatka #1) (Sulfolobus islandicus): ndk (C3MY95)
- Saccharolobus islandicus (strain M.16.27) (Sulfolobus islandicus): ndk (C3MZM4)
- Saccharolobus islandicus (strain M.16.4 / Kamchatka #3) (Sulfolobus islandicus): ndk (C4KIV4)
- Saccharolobus islandicus (strain Y.G.57.14 / Yellowstone #1) (Sulfolobus islandicus): ndk (C3N7P6)
- Saccharolobus islandicus (strain Y.N.15.51 / Yellowstone #2) (Sulfolobus islandicus): ndk (C3NFS7)
- Saccharolobus solfataricus (strain ATCC 35092 / DSM 1617 / JCM 11322 / P2) (Sulfolobus solfataricus): ndk (Q980Q7)
- Saccharomyces cerevisiae (strain ATCC 204508 / S288c) (Baker's yeast): YNK1 (P36010)
- Saccharophagus degradans (strain 2-40 / ATCC 43961 / DSM 17024): ndk (Q21KT7)
- Saccharopolyspora erythraea (strain ATCC 11635 / DSM 40517 / JCM 4748 / NBRC 13426 / NCIMB 8594 / NRRL 2338): ndk (A4F9J8)
- Saccharum officinarum (Sugarcane): NDPK1 (P93554)
- Salinibacter ruber (strain DSM 13855 / M31): ndk (Q2S3M6)
- Salmonella agona (strain SL483): ndk (B5F1A1)
- Salmonella arizonae (strain ATCC BAA-731 / CDC346-86 / RSK2980): ndk (A9MHL2)
- Salmonella choleraesuis (strain SC-B67): ndk (Q57LI3)
- Salmonella dublin (strain CT_02021853): ndk (B5FR67)
- Salmonella enteritidis PT4 (strain P125109): ndk (B5R585)
- Salmonella gallinarum (strain 287/91 / NCTC 13346): ndk (B5RCZ5)
- Salmonella heidelberg (strain SL476): ndk (B4TD96)
- Salmonella newport (strain SL254): ndk (B4T0Q2)
- Salmonella paratyphi A (strain AKU_12601): ndk (B5BAY2)
- Salmonella paratyphi A (strain ATCC 9150 / SARB42): ndk (Q5PNH7)
- Salmonella paratyphi C (strain RKS4594): ndk (C0PYM7)
- Salmonella schwarzengrund (strain CVM19633): ndk (B4TR98)
- Salmonella typhi: ndk (P65535)
- Salmonella typhimurium (strain LT2 / SGSC1412 / ATCC 700720): ndk (P65534)
- Schistosoma mansoni (Blood fluke): Smp_092750 (A0A3Q0KJ78)
- Schizosaccharomyces pombe (strain 972 / ATCC 24843) (Fission yeast): ndk1 (P49740)
- Serratia proteamaculans (strain 568): ndk (A8GHW9)
- Shewanella amazonensis (strain ATCC BAA-1098 / SB2B): ndk (A1S552)
- Shewanella baltica (strain OS155 / ATCC BAA-1091): ndk (A3D569)
- Shewanella baltica (strain OS185): ndk (A6WNX6)
- Shewanella baltica (strain OS195): ndk (A9L3Q1)
- Shewanella baltica (strain OS223): ndk (B8E9E1)
- Shewanella denitrificans (strain OS217 / ATCC BAA-1090 / DSM 15013): ndk (Q12LK6)
- Shewanella frigidimarina (strain NCIMB 400): ndk (Q080Q3)
- Shewanella halifaxensis (strain HAW-EB4): ndk (B0TNY9)
- Shewanella loihica (strain ATCC BAA-1088 / PV-4): ndk (A3QFC8)
- Shewanella oneidensis (strain ATCC 700550 / JCM 31522 / CIP 106686 / LMG 19005 / NCIMB 14063 / MR-1): ndk (Q8EEU0)
- Shewanella pealeana (strain ATCC 700345 / ANG-SQ1): ndk (A8H2N6)
- Shewanella piezotolerans (strain WP3 / JCM 13877): ndk (B8CMX4)
- Shewanella putrefaciens (strain CN-32 / ATCC BAA-453): ndk (A4Y7C9)
- Shewanella sediminis (strain HAW-EB3): ndk (A8FX96)
- Shewanella sp. (strain ANA-3): ndk (A0KXI2)
- Shewanella sp. (strain MR-4): ndk (Q0HJE6)
- Shewanella sp. (strain MR-7): ndk (Q0HVN6)
- Shewanella sp. (strain W3-18-1): ndk (A1RJ60)
- Shewanella woodyi (strain ATCC 51908 / MS32): ndk (B1KNJ0)
- Shigella boydii serotype 18 (strain CDC 3083-94 / BS512): ndk (B2TXU3)
- Shigella boydii serotype 4 (strain Sb227): ndk (Q31XX2)
- Shigella dysenteriae serotype 1 (strain Sd197): ndk (Q32D44)
- Shigella flexneri: ndk (P0A765)
- Shigella flexneri serotype 5b (strain 8401): ndk (Q0T201)
- Shigella sonnei (strain Ss046): ndk (Q3YZ34)
- Shouchella clausii (strain KSM-K16) (Alkalihalobacillus clausii): ndk (Q5WGT0)
- Sinorhizobium fredii (strain NBRC 101917 / NGR234): ndk (C3M9D7)
- Sinorhizobium medicae (strain WSM419) (Ensifer medicae): ndk (A6U7K1)
- Sodalis glossinidius (strain morsitans): ndk (Q2NS36)
- Solanum lycopersicum (Tomato) (Lycopersicon esculentum): P47921
- Sorangium cellulosum (strain So ce56) (Polyangium cellulosum (strain So ce56)): ndk (A9GF63)
- Sphingopyxis alaskensis (strain DSM 13593 / LMG 18877 / RB2256) (Sphingomonas alaskensis): ndk (Q1GSA0)
- Spinacia oleracea (Spinach): NDPK1 (Q02254), NDPK2 (Q01402), P81766, NDK4 (Q8RXA8)
- Staphylococcus aureus: ndk (P68870)
- Staphylococcus aureus (strain COL): ndk (Q5HFV4)
- Staphylococcus aureus (strain JH1): ndk (A6U1T7)
- Staphylococcus aureus (strain JH9): ndk (A5ISZ7)
- Staphylococcus aureus (strain MRSA252): ndk (Q6GGU2)
- Staphylococcus aureus (strain MSSA476): ndk (Q6G994)
- Staphylococcus aureus (strain MW2): ndk (Q8NWN1)
- Staphylococcus aureus (strain Mu3 / ATCC 700698): ndk (A7X2H3)
- Staphylococcus aureus (strain Mu50 / ATCC 700699): ndk (P68869)
- Staphylococcus aureus (strain N315): ndk (P99068)
- Staphylococcus aureus (strain NCTC 8325 / PS 47): ndk (Q2FYG7)
- Staphylococcus aureus (strain Newman): ndk (A6QH18)
- Staphylococcus aureus (strain USA300 / TCH1516): ndk (A8Z448)
- Staphylococcus aureus (strain USA300): ndk (Q2FGX3)
- Staphylococcus aureus (strain bovine RF122 / ET3-1): ndk (Q2YY87)
- Staphylococcus carnosus (strain TM300): ndk (B9DNV3)
- Staphylococcus epidermidis (strain ATCC 12228 / FDA PCI 1200): ndk (Q8CSI0)
- Staphylococcus epidermidis (strain ATCC 35984 / DSM 28319 / BCRC 17069 / CCUG 31568 / BM 3577 / RP62A): ndk (Q5HP76)
- Staphylococcus haemolyticus (strain JCSC1435): ndk (Q4L6H1)
- Staphylococcus saprophyticus subsp. saprophyticus (strain ATCC 15305 / DSM 20229 / NCIMB 8711 / NCTC 7292 / S-41): ndk (Q49XS3)
- Staphylothermus marinus (strain ATCC 43588 / DSM 3639 / JCM 9404 / F1): ndk (A3DMR9)
- Stenotrophomonas maltophilia (strain K279a): ndk (B2FNQ5)
- Stenotrophomonas maltophilia (strain R551-3): ndk (B4SSW2)
- Streptococcus agalactiae serotype III (strain NEM316): ndk (Q8E5R4)
- Streptococcus agalactiae serotype Ia (strain ATCC 27591 / A909 / CDC SS700): ndk (Q3K1G0)
- Streptococcus agalactiae serotype V (strain ATCC BAA-611 / 2603 V/R): ndk (Q8E031)
- Streptococcus pneumoniae (strain ATCC BAA-255 / R6): ndk (P65537)
- Streptococcus pneumoniae (strain CGSP14): ndk (B2IM38)
- Streptococcus pneumoniae (strain Hungary19A-6): ndk (B1I8R2)
- Streptococcus pneumoniae (strain JJA): ndk (C1CGP2)
- Streptococcus pneumoniae (strain P1031): ndk (C1CMQ6)
- Streptococcus pneumoniae (strain Taiwan19F-14): ndk (C1CTL2)
- Streptococcus pneumoniae serotype 2 (strain D39 / NCTC 7466): ndk (Q04IK8)
- Streptococcus pneumoniae serotype 4 (strain ATCC BAA-334 / TIGR4): ndk (P65536)
- Streptococcus thermophilus (strain ATCC BAA-250 / LMG 18311): ndk (Q5M4M4)
- Streptococcus thermophilus (strain CNRZ 1066): ndk (Q5M011)
- Streptococcus uberis (strain ATCC BAA-854 / 0140J): ndk (B9DSE2)
- Streptomyces avermitilis (strain ATCC 31267 / DSM 46492 / JCM 5070 / NBRC 14893 / NCIMB 12804 / NRRL 8165 / MA-4680): ndk (Q82CA0)
- Streptomyces coelicolor (strain ATCC BAA-471 / A3(2) / M145): ndk (P50589)
- Streptomyces griseus subsp. griseus (strain JCM 4626 / CBS 651.72 / NBRC 13350 / KCC S-0626 / ISP 5235): ndk (B1VXB3)
- Stutzerimonas stutzeri (strain A1501) (Pseudomonas stutzeri): ndk (A4VNX5)
- Sulfolobus acidocaldarius (strain ATCC 33909 / DSM 639 / JCM 8929 / NBRC 15157 / NCIMB 11770): ndk (Q4JAV3)
- Sulfurimonas denitrificans (strain ATCC 33889 / DSM 1251) (Thiomicrospira denitrificans (strain ATCC 33889 / DSM 1251)): ndk (Q30PN2)
- Sulfurisphaera tokodaii (strain DSM 16993 / JCM 10545 / NBRC 100140 / 7) (Sulfolobus tokodaii): ndk (Q976A0)
- Sulfurovum sp. (strain NBC37-1): ndk (A6QBY4)
- Sus scrofa (Pig): AK1 (P00571), AK8 (A0A4X1T4U3), CMPK1 (Q29561), NME2 (Q2EN76)
- Symbiobacterium thermophilum (strain DSM 24528 / JCM 14929 / IAM 14863 / T): ndk (Q67NR4)
- Synechococcus elongatus (strain ATCC 33912 / PCC 7942 / FACHB-805) (Anacystis nidulans R2): ndk (P50590)
- Synechococcus sp. (strain ATCC 27144 / PCC 6301 / SAUG 1402/1) (Anacystis nidulans): ndk (Q5N1M1)
- Synechococcus sp. (strain CC9311): ndk (Q0I6J3)
- Synechococcus sp. (strain CC9605): ndk (Q3AGP0)
- Synechococcus sp. (strain CC9902): ndk (Q3AVV5)
- Synechococcus sp. (strain JA-2-3B'a(2-13)) (Cyanobacteria bacterium Yellowstone B-Prime): ndk (Q2JPL4)
- Synechococcus sp. (strain JA-3-3Ab) (Cyanobacteria bacterium Yellowstone A-Prime): ndk (Q2JVI1)
- Synechococcus sp. (strain WH7803): ndk (A5GPE9)
- Synechocystis sp. (strain ATCC 27184 / PCC 6803 / Kazusa): ndk (P74494)
- Syntrophotalea carbinolica (strain DSM 2380 / NBRC 103641 / GraBd1) (Pelobacter carbinolicus): ndk (Q3A2Z3)
- Teredinibacter turnerae (strain ATCC 39867 / T7901): ndk (C5BLW3)
- Thermoanaerobacter pseudethanolicus (strain ATCC 33223 / 39E) (Clostridium thermohydrosulfuricum): ndk (B0KAQ8)
- Thermoanaerobacter sp. (strain X514): ndk (B0K4M4)
- Thermobifida fusca (strain YX): ndk (Q47MU8)
- Thermococcus kodakarensis (strain ATCC BAA-918 / JCM 12380 / KOD1) (Pyrococcus kodakaraensis (strain KOD1)): ndk (Q5JGR7)
- Thermomicrobium roseum (strain ATCC 27502 / DSM 5159 / P-2): ndk (B9L159)
- Thermoplasma acidophilum (strain ATCC 25905 / DSM 1728 / JCM 9062 / NBRC 15155 / AMRC-C165): ndk (Q9HJ59)
- Thermoplasma volcanium (strain ATCC 51530 / DSM 4299 / JCM 9571 / NBRC 15438 / GSS1): ndk (Q97BK5)
- Thermosipho africanus (strain TCF52B): ndk (B7IGM6)
- Thermosipho melanesiensis (strain DSM 12029 / CIP 104789 / BI429): ndk (A6LJZ9)
- Thermosynechococcus vestitus (strain NIES-2133 / IAM M-273 / BP-1): ndk (Q8DM56)
- Thermus thermophilus (strain ATCC 27634 / DSM 579 / HB8): ndk (Q5SLV5)
- Thermus thermophilus (strain ATCC BAA-163 / DSM 7039 / HB27): ndk (Q72GQ0)
- Thioalkalivibrio sulfidiphilus (strain HL-EbGR7): ndk (B8GTN8)
- Thiobacillus denitrificans (strain ATCC 25259 / T1): ndk (Q3SL74)
- Tolumonas auensis (strain DSM 9187 / NBRC 110442 / TA 4): ndk (C4L7J5)
- Treponema pallidum (strain DSM 117211 / Nichols): ndk (O83974)
- Treponema pallidum subsp. pallidum (strain SS14): ndk (B2S4P7)
- Trichlorobacter lovleyi (strain ATCC BAA-1151 / DSM 17278 / SZ) (Geobacter lovleyi): ndk (B3E3P0)
- Trichodesmium erythraeum (strain IMS101): ndk (Q116S1)
- Trichormus variabilis (strain ATCC 29413 / PCC 7937) (Anabaena variabilis): ndk (Q3M7K5)
- Variovorax paradoxus (strain S110): ndk (C5CXG2)
- Verminephrobacter eiseniae (strain EF01-2): ndk (A1WE20)
- Vibrio atlanticus (strain LGP32) (Vibrio splendidus (strain Mel32)): ndk (B7VJT4)
- Vibrio campbellii (strain ATCC BAA-1116): ndk (A7MU38)
- Vibrio cholerae serotype O1 (strain ATCC 39315 / El Tor Inaba N16961): ndk (Q9KTX4)
- Vibrio cholerae serotype O1 (strain ATCC 39541 / Classical Ogawa 395 / O395): ndk (A5F3F7)
- Vibrio cholerae serotype O1 (strain M66-2): ndk (C3LT09)
- Vibrio parahaemolyticus serotype O3:K6 (strain RIMD 2210633): ndk (Q87S20)
- Vibrio vulnificus (strain CMCP6): ndk (Q8DEZ5)
- Vibrio vulnificus (strain YJ016): ndk (Q7MNF4)
- Wigglesworthia glossinidia brevipalpis: ndk (Q8D1Y6)
- Wolbachia pipientis subsp. Culex pipiens (strain wPip): ndk (B3CLT9)
- Wolbachia pipientis wMel: ndk (Q73FY9)
- Wolbachia sp. subsp. Brugia malayi (strain TRS): ndk (Q5GRR9)
- Wolbachia sp. subsp. Drosophila simulans (strain wRi): ndk (C0R4K8)
- Wolinella succinogenes (strain ATCC 29543 / DSM 1740 / CCUG 13145 / JCM 31913 / LMG 7466 / NCTC 11488 / FDC 602W) (Vibrio succinogenes): ndk (Q7M7Z3)
- Xanthobacter versatilis: ndk (A7IHS8)
- Xanthomonas campestris pv. campestris (strain 8004): ndk (Q4UUL4)
- Xanthomonas campestris pv. campestris (strain ATCC 33913 / DSM 3586 / NCPPB 528 / LMG 568 / P 25): ndk (P65539)
- Xanthomonas campestris pv. campestris (strain B100): ndk (B0RT49)
- Xanthomonas citri pv. citri (strain 306): ndk (P65538)
- Xanthomonas euvesicatoria pv. vesicatoria (strain 85-10) (Xanthomonas campestris pv. vesicatoria): ndk (Q3BTW6)
- Xanthomonas oryzae pv. oryzae (strain KACC10331 / KXO85): ndk (Q5GZT2)
- Xanthomonas oryzae pv. oryzae (strain MAFF 311018): ndk (Q2P2S9)
- Xenopus laevis (African clawed frog): ak8 (Q5M7G4), cmpk1 (Q7ZX23), P70010, P70011, nme3.S (A2VD68), nme3.L (Q66KP0)
- Xenopus tropicalis (Western clawed frog) (Silurana tropicalis): ak8 (Q6P618), cmpk1 (Q28H12), nme6 (B3DL53)
- Xylella fastidiosa (strain 9a5c): ndk (Q9PG44)
- Xylella fastidiosa (strain M12): ndk (B0U495)
- Xylella fastidiosa (strain M23): ndk (B2I7V6)
- Xylella fastidiosa (strain Temecula1 / ATCC 700964): ndk (Q87B35)
- Yersinia enterocolitica serotype O:8 / biotype 1B (strain NCTC 13174 / 8081): ndk (A1JKR7)
- Yersinia pestis: ndk (Q8ZCT2)
- Yersinia pestis (strain Pestoides F): ndk (A4TMU1)
- Yersinia pestis bv. Antiqua (strain Angola): ndk (A9R806)
- Yersinia pestis bv. Antiqua (strain Antiqua): ndk (Q1C5I4)
- Yersinia pestis bv. Antiqua (strain Nepal516): ndk (Q1CK95)
- Yersinia pseudotuberculosis serotype I (strain IP32953): ndk (Q667Z5)
- Yersinia pseudotuberculosis serotype IB (strain PB1/+): ndk (B2K9Q4)
- Yersinia pseudotuberculosis serotype O:1b (strain IP 31758): ndk (A7FFY5)
- Yersinia pseudotuberculosis serotype O:3 (strain YPIII): ndk (B1JS01)
- Zea mays (Maize): ndpk1 (B4FK49)
